Organism: Homo sapiens

Regulation collected from pathway and interaction resources:
- TGFBR1 (TGF-beta receptor type-1) acts on [this gene product] [HPRD, PhosphoPoint; PMID 15761153]
- AR (Androgen receptor) regulates transcription of [this gene product] [HTRIdb; PMID 20610535]
- Binding partners, no direction known: DMD [HINT, HPRD; PMID 10747910, 11352924, 33961781]; DTNA [HINT, HPRD; PMID 10747910, 33961781]; DTNB [HINT, HPRD; PMID 10747910, 33961781]

Intercellular roles and location: intracellular

Target: SNTG1
Identifier: Q9NSN8
Protein name: Gamma-1-syntrophin